Data on one enzyme class from the literature (BRENDA) (part 10 of 11)
Reaction: isocitrate + NADP+ = 2-oxoglutarate + CO2 + NADPH + H+
Natural substrates and products in Synechocystis sp.: isocitrate + NADP+ -> 2-oxoglutarate + NADPH + H+ + CO2 [Muro-Pastor 1992]
Cofactors in Synechocystis sp.: NADP+ [Muro-Pastor 1992]
Metals and ions in Synechocystis sp.: Mg2+ (absolute requirement for divalent cations) [Muro-Pastor 1992]; Mn2+ (absolute requirement for divalent cations) [Muro-Pastor 1992]
Inhibitors (-) in Synechocystis sp.: 2-oxoglutarate (non-competitive inhibitor) [Muro-Pastor 1992]; 5'-ADP (non-competitive inhibitor) [Muro-Pastor 1992]; NADPH (competitive inhibitor) [Muro-Pastor 1992]
KM in Synechocystis sp.: 0.004 mM for Mn2+ (Mn2+-dependent reaction) [Muro-Pastor 1992]; 0.0057 mM for D,L-isocitrate (Mn2+-dependent reaction) [Muro-Pastor 1992]; 0.006 mM for NADP+ (Mn2+-dependent raction) [Muro-Pastor 1992]; 0.012 mM for NADP+ (Mg2+-dependent reaction) [Muro-Pastor 1992]; 0.059 mM for D,L-isocitrate (Mg2+-dependent reaction) [Muro-Pastor 1992]; 0.125 mM for Mg2+ (Mg2+-dependent reaction) [Muro-Pastor 1992]
Specific activity in Synechocystis sp.: 15.7 µmol/min/mg [Muro-Pastor 1992]
Subunits in Synechocystis sp.: dimer (alpha2, 2 * 57000, SDS-PAGE) [Muro-Pastor 1992]
Molecular weight in Synechocystis sp.: 57000 Da (alpha2, 2 * 57000, SDS-PAGE) [Muro-Pastor 1992]; 108000 Da (gel filtration) [Muro-Pastor 1992]
pH optimum in Synechocystis sp.: 9 [Muro-Pastor 1992]
pH range in Synechocystis sp.: 7.5-10 [Muro-Pastor 1992]
Natural substrates and products in Chlamydomonas reinhardtii: isocitrate + NADP+ -> 2-oxoglutarate + NADPH + H+ + CO2 [Ramaley 1973, Martinez-Rivas 1996]
Cofactors in Chlamydomonas reinhardtii: NADP+ [Martinez-Rivas 1996]
Metals and ions in Chlamydomonas reinhardtii: Mn2+ [Martinez-Rivas 1996]
Inhibitors (-) in Chlamydomonas reinhardtii: glyoxylate (plus oxaloacetate) [Ramaley 1973]; Oxalomalate [Ramaley 1973]; 2,3-Butanedione [Martinez-Rivas 1996]; Phenylglyoxal [Martinez-Rivas 1996]; pyridoxal 5'-phosphate [Martinez-Rivas 1996]
KM in Chlamydomonas reinhardtii: 0.01 mM for NADP+ [Ramaley 1973]; 0.0125 mM for D,L-isocitrate [Ramaley 1973]
Localisation in Chlamydomonas reinhardtii: cytosol [Martinez-Rivas 1996]
Subunits in Chlamydomonas reinhardtii: dimer (alpha2, 2 * 40000, SDS-PAGE) [Martinez-Rivas 1996]
Molecular weight in Chlamydomonas reinhardtii: 90000-100000 Da (gel filtration) [Ramaley 1973]; 40000 Da (alpha2, 2 * 40000, SDS-PAGE) [Martinez-Rivas 1996]; 70000 Da (gel filtration) [Martinez-Rivas 1996]
Temperature optimum in Chlamydomonas reinhardtii: 25 °C (assay condition) [Ramaley 1973]
Thermal stability in Chlamydomonas reinhardtii: 30 °C (50% loss of activity in 1 h) [Ramaley 1973]; 45 °C (after 10 min completely inactivated in absence of substrate) [Martinez-Rivas 1996]
Natural substrates and products in Gryllus firmus: isocitrate + NADP+ -> 2-oxoglutarate + CO2 + NADPH + H+ [Zera 2011]
Cofactors in Gryllus firmus: NADP+ [Zera 2011]
Metals and ions in Gryllus firmus: Mg2+ (required) [Zera 2011]
KM in Gryllus firmus: Michaelis-Menten kinetics [Zera 2011]; 0.0023 mM for NADP+ (pH 8.0, 28°C) [Zera 2011]; 0.0147 mM for isocitrate (pH 8.0, 28°C) [Zera 2011]
Function in Gryllus firmus: physiological function (in the cytoplasm, NADP+-IDH often contributes significantly to the NADPH pool required for reductive fatty acid biosynthesis) [Zera 2011]
Localisation in Gryllus firmus: cytoplasm [Zera 2011]
Source tissue in Gryllus firmus: fat body [Zera 2011]; gut [Zera 2011]; head [Zera 2011]
Subunits in Gryllus firmus: x * 46300, SDS-PAGE [Zera 2011]
Molecular weight in Gryllus firmus: 46300 Da (x * 46300, SDS-PAGE) [Zera 2011]
pH optimum in Gryllus firmus: 8 (assay at) [Zera 2011]
Temperature optimum in Gryllus firmus: 28 °C (assay at) [Zera 2011]
Purification in Gryllus firmus: native enzyme by PEG fractionation, affinity and hydrophobic interaction chromatography [Zera 2011]
Natural substrates and products in Corynebacterium glutamicum: isocitrate + NADP+ -> 2-oxoglutarate + NADPH + H+ + CO2 [Audette 1999]; isocitrate + NADP+ -> 2-oxoglutarate + CO2 + NADPH + H+ [Sidhu 2011]
Substrates and products in Corynebacterium glutamicum: isocitrate + NADP+ -> 2-oxoglutarate + CO2 + NADPH + H+ (the enzyme shows high substrate specificity) [Sidhu 2011]
Cofactors in Corynebacterium glutamicum: NADP+ [Audette 1999]; NADP+ (NADP+-binding site in the interdomain interface, the enzyme shows high specificity for NADP+ mediated by interactions with the negatively charged 2'-phosphate group, which is surrounded by the side chains of two arginines, one histidine and, via a water, one lysine residue, forming ion pairs and hydrogen bonds) [Sidhu 2011]
Metals and ions in Corynebacterium glutamicum: Mg2+ (required) [Sidhu 2011]
Inhibitors (-) in Corynebacterium glutamicum: glyoxylate [Sidhu 2011]; oxaloacetate [Sidhu 2011]
Subunits in Corynebacterium glutamicum: monomer [Audette 1999]; monomer (1 * 80000) [Sidhu 2011]
Molecular weight in Corynebacterium glutamicum: 80000 Da (1 * 80000) [Sidhu 2011]
Crystal structure in Corynebacterium glutamicum: crystallization with polyethylene glycol 2000 monomethyl ether [Audette 1999]; substrate/cofactor-free structure in presence of Mg2+ shows a distinct open conformation and suggests the presence of low-energy conformers [Imabayashi 2006]; hanging drop vapour diffusion method, 0.001 ml of 10 mg/ml protein in 12.5 mM 2-morpholinoethanesulfonic acid, pH 6.2, with 1.25 mM MnSO4, 1.25 mM dithiothreitol and 10% glycerol, is mixed with 0.001 ml of reservoir solution containing 25% w/v PEG 2000 MME, 0.2 M Tris-HCl, pH 7.3, and 0.2 M MgCl2, and with or without 0.001 ml of 10 mM NADP+, 3 days to 2 months, X-ray diffrcation structure determination and analysis at 1.8-1.9 A resolution, molecular replacement [Sidhu 2011]
Natural substrates and products in Psychromonas marina: isocitrate + NADP+ -> 2-oxoglutarate + CO2 + NADPH + H+ [Hirota 2017]
Substrates and products in Psychromonas marina: no activity Is detected when 0.12 mM NAD+, instead of NADP+, is added to the reaction mixture [Hirota 2017]
Cofactors in Psychromonas marina: NADP+ [Hirota 2017]
Metals and ions in Psychromonas marina: Mg2+ (0.67 mM used in assay conditions) [Hirota 2017]
KM in Psychromonas marina: 0.03353 mM for isocitrate (at pH 8.0 and 20°C) [Hirota 2017]
kcat in Psychromonas marina: 102.98 s-1 for isocitrate (at pH 8.0 and 20°C) [Hirota 2017]
kcat/KM in Psychromonas marina: 3086 mM-1 s-1 for isocitrate (at pH 8.0 and 20°C) [Hirota 2017]
Specific activity in Psychromonas marina: 136.03 µmol/min/mg (His-tagged enzyme, at pH 8.0 and 35°C) [Hirota 2017]
Subunits in Psychromonas marina: monomer (1 * 80000, SDS-PAGE) [Hirota 2017]; monomer (1 * 80426, calculated from amino acid sequence) [Hirota 2017]
pH optimum in Psychromonas marina: 7.5-8 [Hirota 2017]
Temperature optimum in Psychromonas marina: 35 °C [Hirota 2017]
Thermal stability in Psychromonas marina: 30 °C (the enzyme loses 74% of the activity after incubation for 10 min at 30°C) [Hirota 2017]
Cloning in Psychromonas marina: expressed in Escherichia coli strain DEK2004 [Hirota 2017]
Purification in Psychromonas marina: Ni-NTA agarose column chromatography [Hirota 2017]
Natural substrates and products in Vibrio sp.: isocitrate + NADP+ -> 2-oxoglutarate + NADPH + H+ + CO2 [Ochiai 1979, Ochiai 1984]
Cofactors in Vibrio sp.: NADP+ [Ochiai 1979, Ochiai 1984]
Metals and ions in Vibrio sp.: Mg2+ (absolute requirement for divalent cations) [Ochiai 1979, Ochiai 1984]; Mn2+ (absolute requirement for divalent cations) [Ochiai 1979, Ochiai 1984]
Inhibitors (-) in Vibrio sp.: glyoxylate (plus oxaloacetate) [Ochiai 1979]
Subunits in Vibrio sp.: dimer (isoenzyme I) [Ochiai 1979, Ochiai 1984]; monomer (isoenzyme II, 1 * 85000, SDS-PAGE) [Ochiai 1979, Ochiai 1984]
Molecular weight in Vibrio sp.: 85000 Da (gel filtration, isoenzyme I: dimer) [Ochiai 1979, Ochiai 1984]
pH optimum in Vibrio sp.: 7.6-8 (isoenzyme I) [Ochiai 1979]; 8-8.6 (isoenzyme II) [Ochiai 1979]
Temperature optimum in Vibrio sp.: 20 °C (isoenzyme II) [Ochiai 1979, Ochiai 1984]; 40 °C (isoenzyme I) [Ochiai 1979, Ochiai 1984]
Thermal stability in Vibrio sp.: 20 °C (isoenzyme II) [Ochiai 1979]; 15 °C (isoenzyme II) [Ochiai 1984]
Purification in Vibrio sp.: strain ABE-1 [Ochiai 1979, Ochiai 1984]
Renaturation in Vibrio sp.: with 2-mercaptoethanol after inactivation at 40°C, isoenzyme II, 40% renaturation [Ochiai 1984]
Natural substrates and products in Leishmania mexicana: DL-isocitrate + NADP+ -> 2-oxoglutarate + CO2 + NADPH + H+ [Giordana 2020]
Cofactors in Leishmania mexicana: NADP+ (the enzyme isoform IDH-90 exclusively catalyzes the reduction of NADP+) [Giordana 2020]
Metals and ions in Leishmania mexicana: Mn2+ (Km of 0.002 mM, 0.5 mM used in assay conditions) [Giordana 2020]
KM in Leishmania mexicana: 0.015 mM for NADP+ (at pH 7.4 and 37°C) [Giordana 2020]; 0.043 mM for DL-isocitrate (at pH 7.4 and 37°C) [Giordana 2020]
kcat in Leishmania mexicana: 83.03 s-1 for DL-isocitrate (at pH 7.4 and 37°C) [Giordana 2020]; 84.29 s-1 for NADP+ (at pH 7.4 and 37°C) [Giordana 2020]
kcat/KM in Leishmania mexicana: 1930 mM-1 s-1 for DL-isocitrate (at pH 7.4 and 37°C) [Giordana 2020]; 5620 mM-1 s-1 for NADP+ (at pH 7.4 and 37°C) [Giordana 2020]
Source tissue in Leishmania mexicana: promastigote [Giordana 2020]
Subunits in Leishmania mexicana: x * 48100, calculated from amino acid sequence [Giordana 2020]
pI in Leishmania mexicana: 8 (calculated from amino acid sequence) [Giordana 2020]
Cloning in Leishmania mexicana: expressed in Escherichia coli BL21-CodonPlus (DE3) RIL cells [Giordana 2020]
Purification in Leishmania mexicana: Ni-NTA column chromatography and Sephacryl-S200 gel filtration [Giordana 2020]
Natural substrates and products in Fundulus heteroclitus: isocitrate + NADP+ -> 2-oxoglutarate + NADPH + H+ + CO2 [Gonzalez-Villasenor 1985]
Metals and ions in Fundulus heteroclitus: Mg2+ (absolute requirement for divalent cations) [Gonzalez-Villasenor 1985]; Mn2+ (absolute requirement for divalent cations) [Gonzalez-Villasenor 1985]
Localisation in Fundulus heteroclitus: cytoplasm [Gonzalez-Villasenor 1985]; mitochondrion [Gonzalez-Villasenor 1985]
Source tissue in Fundulus heteroclitus: brain [Gonzalez-Villasenor 1985]; intestine [Gonzalez-Villasenor 1985]; liver [Gonzalez-Villasenor 1985]
Molecular weight in Fundulus heteroclitus: 90000 Da (gel filtration, 3 isoenzymes) [Gonzalez-Villasenor 1985]
Thermal stability in Fundulus heteroclitus: 35 °C (isoenzyme C, half-life 20 min) [Gonzalez-Villasenor 1985]; 49 °C (isoenzyme A, half-life 20 min) [Gonzalez-Villasenor 1985]; 52 °C (isoenzyme C, half-life 20 min, presence of isocitrate) [Gonzalez-Villasenor 1985]; 54 °C (isoenzyme B, T50-value) [Gonzalez-Villasenor 1985]; 58 °C (isoenzyme A, T50-value, presence of isocitrate) [Gonzalez-Villasenor 1985]; 69 °C (isoenzyme B, T50-value, presence of isocitrate) [Gonzalez-Villasenor 1985]
Natural substrates and products in Thermoplasma acidophilum: isocitrate + NADP+ -> 2-oxoglutarate + CO2 + NADPH + H+ [Stokke 2007a]
Cofactors in Thermoplasma acidophilum: NADP+ (no activity when NAD+ up to 2 mM) [Stokke 2007a]
KM in Thermoplasma acidophilum: 0.111 mM for NADP+ (60°C, pH 7.5) [Stokke 2007a]
pH optimum in Thermoplasma acidophilum: 7.5 [Stokke 2007a]
pH range in Thermoplasma acidophilum: 5.8-7.5 (three-fold reduction in activity when the pH is shifted from the pH-optimum at 7.5 to pH 5.8) [Stokke 2007a]
Temperature optimum in Thermoplasma acidophilum: 70 °C [Stokke 2007a]
Temperature range in Thermoplasma acidophilum: 50-80 °C (50°C: about 50% of maximal activity, 80°C: about 65% of maximal activity) [Stokke 2007a]
pH stability in Thermoplasma acidophilum: 5 (1 h, 60°C, enzyme retains 91% of its activity) [Stokke 2007a]
Thermal stability in Thermoplasma acidophilum: 60 °C (pH 5, enzyme retains 91% of its activity) [Stokke 2007a]; 70 °C (half-life: 88 min) [Stokke 2007a]; 75 °C (half-life: 24 min) [Stokke 2007a]; 82 °C (melting temperature at pH 7.5 is 82.2°C) [Stokke 2007a]; 85 °C (melting temperature at pH 5.8 is 84.5°C) [Stokke 2007a]
Cloning in Thermoplasma acidophilum: expressed in Escherichia coli BL21 [Stokke 2007a]
Natural substrates and products in Acinetobacter calcoaceticus: isocitrate + NADP+ -> 2-oxoglutarate + NADPH + H+ + CO2 [Kleber 1975]
Cofactors in Acinetobacter calcoaceticus: NADP+ [Kleber 1975]
Metals and ions in Acinetobacter calcoaceticus: Mg2+ (absolute requirement for divalent cations) [Kleber 1975]; Mn2+ (absolute requirement for divalent cations) [Kleber 1975]
Inhibitors (-) in Acinetobacter calcoaceticus: 2-oxoglutarate (substrate inhibition) [Kleber 1975]; ATP [Kleber 1975]; glyoxylate (plus oxaloacetate) [Kleber 1975]; oxaloacetate [Kleber 1975]; Urea (low molecular weight form) [Kleber 1975]
Molecular weight in Acinetobacter calcoaceticus: 90000 Da (gel filtration, low molecular weight form) [Kleber 1975]; 360000 Da (gel filtration, high molecular weight form) [Kleber 1975]
pH optimum in Acinetobacter calcoaceticus: 7.5 (high molecular weight form) [Kleber 1975]; 8 (low molecular weight form) [Kleber 1975]
Stability in Acinetobacter calcoaceticus: low molecular weight form of Acinetobacter calcoaceticus enzyme more heat stable than high molecular weight form [Kleber 1975]
Natural substrates and products in Pinus spp.: isocitrate + NADP+ -> 2-oxoglutarate + NADPH + H+ + CO2 [Palomo 1998]
Cofactors in Pinus spp.: NADP+ [Palomo 1998]
Metals and ions in Pinus spp.: Mg2+ (absolute requirement for divalent cations) [Palomo 1998]
Inhibitors (-) in Pinus spp.: 2-oxoglutarate (inhibition by chelating Mg2+) [Palomo 1998]; 5'-ADP (inhibition by chelating Mg2+) [Palomo 1998]; ATP (inhibition by chelating Mg2+) [Palomo 1998]
KM in Pinus spp.: 0.01 mM for NADP+ [Palomo 1998]; 0.08 mM for D,L-isocitrate [Palomo 1998]
Localisation in Pinus spp.: cytosol [Palomo 1998]
Source tissue in Pinus spp.: cotyledon [Palomo 1998]; whole plant [Palomo 1998]
Subunits in Pinus spp.: dimer (alpha2, 2 * 46000, SDS-PAGE) [Palomo 1998]
Molecular weight in Pinus spp.: 46000 Da (alpha2, 2 * 46000, SDS-PAGE) [Palomo 1998]; 95000 Da (gel filtration) [Palomo 1998]
Natural substrates and products in Thermoleophilum minutum: isocitrate + NADP+ -> 2-oxoglutarate + NADPH + H+ + CO2 [Novotny 1991]
Cofactors in Thermoleophilum minutum: NADP+ [Novotny 1991]
Metals and ions in Thermoleophilum minutum: Mg2+ (absolute requirement for divalent cations) [Novotny 1991]; Mn2+ (absolute requirement for divalent cations) [Novotny 1991]
Inhibitors (-) in Thermoleophilum minutum: p-chloromercuribenzoate [Novotny 1991]
KM in Thermoleophilum minutum: 0.033 mM for D,L-isocitrate [Novotny 1991]; 0.048 mM for NADP+ [Novotny 1991]
Specific activity in Thermoleophilum minutum: 3884 µmol/min/mg [Novotny 1991]
Subunits in Thermoleophilum minutum: dimer (alpha2, 2 * 30500, SDS-PAGE) [Novotny 1991]
Molecular weight in Thermoleophilum minutum: 30500 Da (alpha2, 2 * 30500, SDS-PAGE) [Novotny 1991]; 60000 Da (PAGE and gel filtration) [Novotny 1991]
pH optimum in Thermoleophilum minutum: 7.2 [Novotny 1991]
Temperature optimum in Thermoleophilum minutum: 75 °C [Novotny 1991]
Thermal stability in Thermoleophilum minutum: 70 °C (after 1 h incubation retains 57% of initial activity) [Novotny 1991]
Natural substrates and products in Aspergillus nidulans: isocitrate + NADP+ -> 2-oxoglutarate + NADPH + H+ + CO2 [Lu 2010]
Cofactors in Aspergillus nidulans: NADP+ (specific for) [Lu 2010]
Metals and ions in Aspergillus nidulans: Mg2+ (activates) [Lu 2010]
Localisation in Aspergillus nidulans: cytosol [Lu 2010]; peroxisome [Lu 2010]
pH optimum in Aspergillus nidulans: 8 [Lu 2010]
pH range in Aspergillus nidulans: 5.5-9 (80% of maximal activity in the pH range of pH 7.0-9.0) [Lu 2010]
pI in Aspergillus nidulans: 7.4 (IDPA, isoelectric focusing) [Lu 2010]
Cloning in Aspergillus nidulans: expression of His-tagged IDPA in Escherichia coli strain BL21(DE3), expression of IDPA inm Saccharomyces cerevisiae, it behaves similar to the yeast IDP2 harboring a type I peroxisomal targeting sequenceand occurs in cytosol and peroxisomes, complementation study in Saccharomyces cerevisiae disruption mutants expressing the full-length IDPA enzyme from Aspergillus nidulans, and IDPA lacking the mitochondrial targeting sequence and containing a different PTS1, which results in the same expression level and subcellular orientation, subcellular localization study, overview [Lu 2010]
Purification in Aspergillus nidulans: recombinant His-tagged IDPA from Escherichia coli strain BL21(DE3) by nickel affinity chromatography [Lu 2010]
Natural substrates and products in Edwardsiella tarda: isocitrate + NADP+ <=> 2-oxoglutarate + CO2 + NADPH + H+ [Tang 2018]
Cofactors in Edwardsiella tarda: NADP+ [Tang 2018]
Localisation in Edwardsiella tarda: membrane [Tang 2018]
Subunits in Edwardsiella tarda: x * 44000, SDS-PAGE [Tang 2018]; x * 45836, calculated from amino acid sequence [Tang 2018]; x * 65000, TRX-tagged enzyme, SDS-PAGE [Tang 2018]
pI in Edwardsiella tarda: 5.2 (calculated from amino acid sequence) [Tang 2018]
Cloning in Edwardsiella tarda: expressed in Escherichia coli BL21(DE3) cells [Tang 2018]
Purification in Edwardsiella tarda: His-Trap Ni-agarose column chromatography [Tang 2018]
Application in Edwardsiella tarda: medicine (the enzyme is a vaccine candidate against the fish pathogen Edwardsiella tarda infection. The serum of enzyme-vaccinated flounder exhibit the highest bactericidal activity compared with other groups. The recombinant enzyme can enhance the expressions of interferon-gamma, natural killer enhancing factor, interleukin-6, major histocompatibility complex Ialpha, CD4-1 and CD8alpha) [Tang 2018]
Natural substrates and products in Thermus aquaticus: isocitrate + NADP+ -> 2-oxoglutarate + NADPH + H+ + CO2 [Ramaley 1973]
Inhibitors (-) in Thermus aquaticus: glyoxylate (plus oxaloacetate) [Ramaley 1973]
KM in Thermus aquaticus: 0.0097 mM for D,L-isocitrate (25°C assay temperature) [Ramaley 1973]; 0.0165 mM for NADP+ (25°C assay temperature) [Ramaley 1973]; 0.0181 mM for D,L-isocitrate (70°C assay temperature) [Ramaley 1973]; 0.031 mM for NADP+ (70°C assay temperature) [Ramaley 1973]
Molecular weight in Thermus aquaticus: 60000-70000 Da (gel filtration) [Ramaley 1973]
Temperature optimum in Thermus aquaticus: 25 °C (assay condition) [Ramaley 1973]; 70 °C [Ramaley 1973]
pH stability in Thermus aquaticus: 6-9 [Ramaley 1973]
Thermal stability in Thermus aquaticus: 88 °C (50% loss of activity in 1 h) [Ramaley 1973]
Natural substrates and products in Rhodomicrobium vannielii: isocitrate + NADP+ -> 2-oxoglutarate + NADPH + H+ + CO2 [Leyland 1991]
Substrates and products in Rhodomicrobium vannielii: isocitrate + NAD+ <=> 2-oxoglutarate + CO2 + NADH + H+ [Leyland 1991]
Cofactors in Rhodomicrobium vannielii: NAD+ [Leyland 1991]; NADP+ [Leyland 1991]
KM in Rhodomicrobium vannielii: 0.0025 mM for NADP+ [Leyland 1991]; 0.77 mM for NAD+ [Leyland 1991]
Specific activity in Rhodomicrobium vannielii: 18.5 µmol/min/mg (NAD+-linked reaction) [Leyland 1991]; 23 µmol/min/mg (NADP+-linked reaction) [Leyland 1991]
Subunits in Rhodomicrobium vannielii: monomer (1 * 80000, SDS-PAGE) [Leyland 1991]
Molecular weight in Rhodomicrobium vannielii: 75000-80000 Da (PAGE) [Leyland 1991]; 80000 Da (1 * 80000, SDS-PAGE) [Leyland 1991]
Natural substrates and products in Desulfobacter vibrioformis: isocitrate + NADP+ -> 2-oxoglutarate + NADPH + H+ + CO2 [Steen 1998]
Cofactors in Desulfobacter vibrioformis: NADP+ [Steen 1998]
Metals and ions in Desulfobacter vibrioformis: Mg2+ (absolute requirement for divalent cations) [Steen 1998]; Mn2+ (absolute requirement for divalent cations) [Steen 1998]
KM in Desulfobacter vibrioformis: 0.0102 mM for NADP+ (in presence of Mg2+) [Steen 1998]; 0.0204 mM for D,L-isocitrate (in presence of Mg2+) [Steen 1998]
Specific activity in Desulfobacter vibrioformis: 202.2 µmol/min/mg [Steen 1998]
Subunits in Desulfobacter vibrioformis: monomer (1 * 80000, SDS-PAGE) [Steen 1998]
Molecular weight in Desulfobacter vibrioformis: 80000 Da (1 * 80000, SDS-PAGE) [Steen 1998]
pH optimum in Desulfobacter vibrioformis: 8.5 [Steen 1998]
Temperature optimum in Desulfobacter vibrioformis: 45 °C [Steen 1998]
Natural substrates and products in Psalidodon scabripinnis: isocitrate + NADP+ -> 2-oxoglutarate + CO2 + NADPH + H+ [Munin 2004]
Cofactors in Psalidodon scabripinnis: NADP+ [Munin 2004]
Metals and ions in Psalidodon scabripinnis: Mg2+ [Munin 2004]
Source tissue in Psalidodon scabripinnis: liver (isozyme IDHP-B) [Munin 2004]; skeletal muscle (isozyme IDHP-A) [Munin 2004]
pH optimum in Psalidodon scabripinnis: 8.5 (assay at) [Munin 2004]
Temperature optimum in Psalidodon scabripinnis: 25 °C (assay at) [Munin 2004]
Temperature range in Psalidodon scabripinnis: 25-55 °C (temperature dependency analysis of the different phenotypes) [Munin 2004]
Cloning in Psalidodon scabripinnis: 2 polymorphic isozymes IDHP-A and IDHP-B, isozymes show allelic variants in populations belonging to different living heights in the stream, analysis of allelic frequencies, overview [Munin 2004]
Natural substrates and products in Saccharolobus solfataricus: isocitrate + NADP+ -> 2-oxoglutarate + CO2 + NADPH + H+ [Camacho 1995]
Substrates and products in Saccharolobus solfataricus: isocitrate + NAD+ -> 2-oxoglutarate + CO2 + NADH + H+ (Km-value for NAD+ is 34fold higher compared to KM-value for NADP+) [Camacho 1995]; isocitrate + NADP+ -> 2-oxoglutarate + CO2 + NADPH + H+ (Km-value for NAD+ is 34fold higher compared to KM-value for NADP+) [Camacho 1995]
KM in Saccharolobus solfataricus: 0.009 mM for isocitrate (pH 8.0, 55°C, cofactor: NADP+) [Camacho 1995]; 0.085 mM for NADP+ (pH 8.0, 55°C) [Camacho 1995]; 2.9 mM for NAD+ (pH 8.0, 55°C) [Camacho 1995]
Specific activity in Saccharolobus solfataricus: 152 µmol/min/mg (pH 8.0, 55°C) [Camacho 1995]
Subunits in Saccharolobus solfataricus: dimer (2 * 45000, SDS-PAGE) [Camacho 1995]
Molecular weight in Saccharolobus solfataricus: 45000 Da (2 * 45000, SDS-PAGE) [Camacho 1995]
pH optimum in Saccharolobus solfataricus: 8 (assay at) [Camacho 1995]
Temperature optimum in Saccharolobus solfataricus: 55 °C (assay at) [Camacho 1995]
Natural substrates and products in marine plankton environmental sample: isocitrate + NADP+ <=> 2-oxoglutarate + CO2 + NADPH + H+ [Tames-Espinosa 2018]
Cofactors in marine plankton environmental sample: NADP+ [Tames-Espinosa 2018]
Metals and ions in marine plankton environmental sample: Mg2+ (6 mM used in assay conditions) [Tames-Espinosa 2018]
KM in marine plankton environmental sample: 0.022 mM for NADP+ (at pH 8.2 and 18°C) [Tames-Espinosa 2018]; 0.232 mM for isocitrate (at pH 8.2 and 18°C) [Tames-Espinosa 2018]
pH optimum in marine plankton environmental sample: 8.2 [Tames-Espinosa 2018]
pH range in marine plankton environmental sample: 7.6-8.8 (measurements below pH 7.6 and above pH 8.8 lead to activities lower than 50% of its Vmax value) [Tames-Espinosa 2018]
Temperature optimum in marine plankton environmental sample: 28 °C [Tames-Espinosa 2018]
Stability in marine plankton environmental sample: the enzyme activity drops continuously per time during 500 min measurements with an average lost of 1.1% of enzyme activity per 10 min [Tames-Espinosa 2018]
Natural substrates and products in Triticum aestivum: isocitrate + NADP+ -> 2-oxoglutarate + CO2 + NADPH + H+ [Gayatri 2019]
Cofactors in Triticum aestivum: NADP+ [Gayatri 2019]
Expression in Triticum aestivum: down-regulated (in shoot tissue, the enzyme expression is downregulated under chronic as well as in transient N-stress treatments) [Gayatri 2019]; up-regulated (in root tissue, the enzyme expression is upregulated under both chronic as well as transient N-stress conditions) [Gayatri 2019]
Source tissue in Triticum aestivum: root [Gayatri 2019]; shoot [Gayatri 2019]
Subunits in Triticum aestivum: x * 45000, calculated from amino acid sequence [Gayatri 2019]
pI in Triticum aestivum: 6 (calculated from amino acid sequence) [Gayatri 2019]

Enzyme: EC 1.1.1.42: isocitrate dehydrogenase (NADP+).
Protein in Synechocystis sp.: PCC 6803 [Muro-Pastor 1992]
Protein in Chlamydomonas reinhardtii: studied in [Ramaley 1973, Martinez-Rivas 1996]
Protein in Gryllus firmus: studied in [Zera 2011]
Names used in Gryllus firmus: NADP+-IDH [Zera 2011]; NADP+-isocitrate dehydrogenase [Zera 2011]
Protein in Corynebacterium glutamicum: studied in [Audette 1999, Imabayashi 2006]; icd (P50216) [Sidhu 2011]
Names used in Corynebacterium glutamicum: CgIDH [Imabayashi 2006]; NADP+-specific isocitrate dehydrogenase [Sidhu 2011]
Protein in Psychromonas marina: studied in [Hirota 2017]
Names used in Psychromonas marina: IDH [Hirota 2017]; NADP+-dependent isocitrate dehydrogenase [Hirota 2017]
Protein in Vibrio sp.: studied in [Ochiai 1979, Ochiai 1984]
Protein in Leishmania mexicana: studied in [Giordana 2020]
Names used in Leishmania mexicana: IDH [Giordana 2020]; IDH-90 [Giordana 2020]
Protein in Fundulus heteroclitus: studied in [Gonzalez-Villasenor 1985]
Protein in Thermoplasma acidophilum: Ta0117 (Q9HLV8) [Stokke 2007a]
Names used in Thermoplasma acidophilum: TaIDH [Stokke 2007a]
Protein in Acinetobacter calcoaceticus: studied in [Kleber 1975]
Protein in Pinus spp.: Scots pine [Palomo 1998]
Protein in Thermoleophilum minutum: YS-4 [Novotny 1991]
Protein in Aspergillus nidulans: studied in [Lu 2010]
Names used in Aspergillus nidulans: IDPA [Lu 2010]; NADP+-specific isocitrate dehydrogenase [Lu 2010]
Protein in Edwardsiella tarda: D0Z8Y6 [Tang 2018]
Names used in Edwardsiella tarda: IDH [Tang 2018]; NADP-dependent isocitrate dehydrogenase [Tang 2018]
Protein in Thermus aquaticus: studied in [Ramaley 1973]
Protein in Rhodomicrobium vannielii: studied in [Leyland 1991]
Protein in Desulfobacter vibrioformis: studied in [Steen 1998]
Protein in Psalidodon scabripinnis: from 3 different altitudes of a stream of 700-1920 m, 2 polymorphic isozymes IDHP-A and IDHP-B, isozymes show allelic variants in populations belonging to different living heights in the stream, overview [Munin 2004]
Names used in Psalidodon scabripinnis: IDHP [Munin 2004]; NADP-dependent isocitrate dehydrogenase [Munin 2004]
Protein in Saccharolobus solfataricus: Q9UWG7 [Camacho 1995]
Protein in marine plankton environmental sample: zooplankton and microplankton [Tames-Espinosa 2018]
Names used in marine plankton environmental sample: NADP+-dependent isocitrate dehydrogenase [Tames-Espinosa 2018]; NADP-IDH [Tames-Espinosa 2018]
Protein in Triticum aestivum: A0A1W5KIA4 (Indian variety HD2967) [Gayatri 2019]
Names used in Triticum aestivum: NADP-ICDH [Gayatri 2019]; NADP-isocitrate dehydrogenase [Gayatri 2019]

References:
[Ramaley 1973] Ramaley, R.F.; Hudock, M.O. Purification and properties of isocitrate dehydrogenase (NADP) from Thermus aquaticus YT-1, Bacillus subtilis-168 and Chlamydomonas reinhardti-Y-2 (1973), Biochim. Biophys. Acta, 315, 22-36.
[Kleber 1975] Kleber, H.P. Egenschaften der NADP+-abhängigen Isocitratdehydrogenasen aus Acinetobacter calcoaceticus (1975), Z. Allg. Mikrobiol., 15, 431-435.
[Ochiai 1979] Ochiai, T.; Fukunaga, N.; Sasaki, S. Purification and some properties of two NADP+-specific isocitrate dehydrogenases from an obligately psychrophilic marine bacterium, Vibrio sp., strain ABE-1 (1979), J. Biochem., 86, 377-384.
[Ochiai 1984] Ochiai, T.; Fukunaga, N.; Sasaki, S. Two structurally different NADP-specific isocitrate dehydrogenases in an obligately psychrophilic bacterium, Vibrio sp. strain ABE-1 (1984), J. Gen. Appl. Microbiol., 30, 479-487.
[Gonzalez-Villasenor 1985] Gonzalez-Villasenor, L.I.; Powers, D.A. A multilocus system for studying tissue and subcellular specialization. The three NADP-dependent isocitrate dehydrogenase isozymes of the fish Fundulus heteroclitus (1985), J. Biol. Chem., 260, 9106-9113.
[Leyland 1991] Leyland, M.L.; Kelly, D.J. Purification and characterization of a monomeric isocitrate dehydrogenase with dual coenzyme specificity from the photosynthetic bacterium Rhodomicrobium vannielii (1991), Eur. J. Biochem., 202, 85-93.
[Muro-Pastor 1992] Muro-Pastor, M.I.; Florencio, F.J. Purification and properties of NADP-isocitrate dehydrogenase from the unicellular cyanobacterium Synechocystis sp. PCC 6803 (1992), Eur. J. Biochem., 203, 99-105.
[Palomo 1998] Palomo, J.; Gallardo, F.; Suarez, M.F.; Canovas, F.M. Purification and characterization of NADP+-linked isocitrate dehydrogenase from scots pine (1998), Plant Physiol., 118, 617-626.
[Martinez-Rivas 1996] Martinez-Rivas, J.M.; Garcia-Diaz, M.T.; Vega, J.M. Purification and properties of cytosolic NADP-isocitrate dehydrogenase from Chlamydomonas reinhardtii (1996), Plant Physiol. Biochem., 34, 673-676.
[Steen 1998] Steen, I.H.; Steine Madsen, M.; Birkeland, N-K.; Lien.T. Purification and characterization of a monomeric isocitrate dehydrogenase from Desulfobacter vibrioformis and demonstration of the presence of a monomeric enzyme in other bacteria (1998), FEMS Microbiol. Lett., 160, 75-79.
[Novotny 1991] Novotny, J.F.; Perry, J.J. Characterization of a heat-stable NADP-dependent isocitrate dehydrogenase from the obligate thermophile Thermoleophilum minutum YS-4 (1991), Appl. Microbiol. Biotechnol., 35, 461-465.
[Audette 1999] Audette, G.F.; Quail, J.W.; Hayakawa, K.; Bai, C.; Chen, R.; Delbaere, L.T. Crystallization and preliminary X-ray diffraction studies of monomeric isocitrate dehydrogenase from Corynebacterium glutamicum (1999), Acta Crystallogr. Sect. D, 55, 1584-1585.
[Munin 2004] Munin, F.S.; Schwantes, M.L.; Schwantes, A.R.; Moreira-Filho, O. NADP-dependent isocitrate dehydrogenase of Astyanax scabripinnis (Pisces, Characidae) from three altitudes at Grande Stream, Campos do Jordao, SP (2004), Braz. J. Biol., 64, 273-282.
[Imabayashi 2006] Imabayashi, F.; Aich, S.; Prasad, L.; Delbaere, L.T. Substrate-free structure of a monomeric NADP isocitrate dehydrogenase: an open conformation phylogenetic relationship of isocitrate dehydrogenase (2006), Proteins, 63, 100-112.
[Lu 2010] Lu, Q.; McAlister-Henn, L. Peroxisomal localization and function of NADP+-specific isocitrate dehydrogenases in yeast (2010), Arch. Biochem. Biophys., 493, 125-134.
[Camacho 1995] Camacho, M.L.; Brown, R.A.; Bonete, M.J.; Danson, M.J.; Hough, D.W. Isocitrate dehydrogenases from Haloferax volcanii and Sulfolobus solfataricus: enzyme purification, characterisation and N-terminal sequence (1995), FEMS Microbiol. Lett., 134, 85-90.
[Sidhu 2011] Sidhu, N.S.; Delbaere, L.T.; Sheldrick, G.M. Structure of a highly NADP+-specific isocitrate dehydrogenase (2011), Acta Crystallogr. Sect. D, 67, 856-869.
[Stokke 2007a] Stokke, R.; Birkeland, N.K.; Steen, I.H. Thermal stability and biochemical properties of isocitrate dehydrogenase from the thermoacidophilic archaeon Thermoplasma acidophilum (2007), Extremophiles, 11, 397-402.
[Zera 2011] Zera, A.J.; Newman, S.; Berkheim, D.; Black, C.; Klug, L.; Crone, E. Purification and characterization of cytoplasmic NADP+-isocitrate dehydrogenase, and amplification of the NADP+-IDH gene from the wing-dimorphic sand field cricket, Gryllus firmus (2011), J. Insect Sci., 11, 53.
[Gayatri 2019] Gayatri, R.; Rani, M.; Mahato, A.K.; Sinha, S.K.; Dalal, M.; Singh, N.K.; Mandal, P.K. Homeologue specific gene expression analysis of two vital carbon metabolizing enzymes - citrate synthase and NADP-isocitrate dehydrogenase - from wheat (Triticum aestivum L.) under nitrogen stress homeologue specific gene expression of CS and NADP-ICDH (2019), Appl. Biochem. Biotechnol., 188, 569-584 .
[Hirota 2017] Hirota, R.; Tsubouchi, K.; Takada, Y. NADP+-dependent isocitrate dehydrogenase from a psychrophilic bacterium, Psychromonas marina (2017), Extremophiles, 21, 711-721 .
[Tames-Espinosa 2018] Tames-Espinosa, M.; Martinez, I.; Romero-Kutzner, V.; Bondyale-Juez, D.; Packard, T.; Gomez, M. NADP+-dependent isocitrate dehydrogenase activity in marine plankton (2018), Mar. Chem., 204, 86-94 .
[Giordana 2020] Giordana, L.; Nowicki, C. Two phylogenetically divergent isocitrate dehydrogenases are encoded in Leishmania parasites. Molecular and functional characterization of Leishmania mexicana isoenzymes with specificity towards NAD+ and NADP+ (2020), Mol. Biochem. Parasitol., 240, 111320 .
[Tang 2018] Tang, X.; Liu, F.; Sheng, X.; Xing, J.; Zhan, W. Recombinant NADP-dependent isocitrate dehydrogenase of Edwardsiella tarda induces both Th1 and Th2 type immune responses and evokes protective efficacy against edwardsiellosis (2018), Vaccine, 36, 2337-2345 .